ZNT4-ZNT10 proton-coupled zinc antiporter complex
Type: complex
Organism: Homo sapiens
Identifier: SIGNOR-C692
Members: SLC30A4, SLC30A10

Targets:
1. ZNT4-ZNT10 proton-coupled zinc antiporter complex (complex) up-regulates the quantity of zinc(2+) (chemical) by relocalization (indirect). PMID 29048339